Pathway: tRNA-queuosine biosynthesis
Organism: Chlorobaculum tepidum (strain ATCC 49652 / DSM 12025 / NBRC 103806 / TLS) (Chlorobium tepidum)

Class: tRNA modification

Member: S-adenosylmethionine:tRNA ribosyltransferase-isomerase, gene queA (CT0545), UniProt Q8KEY7, EC 2.4.99.17
  7-aminomethyl-7-carbaguanosine(34) in tRNA + S-adenosyl-L-methionine = epoxyqueuosine(34) in tRNA + adenine + L-methionine + 2 H(+) [RHEA:32155]
  Location: Cytoplasm
  Evidence for the pathway: by sequence model
Member: NADPH-dependent 7-cyano-7-deazaguanine reductase, gene queF (CT1638), UniProt Q9F719, EC 1.7.1.13
  7-aminomethyl-7-carbaguanine + 2 NADP(+) = 7-cyano-7-carbaguanine + 2 NADPH + 3 H(+) [RHEA:13409]
  Location: Cytoplasm
  Evidence for the pathway: by sequence model
